MAPK signaling
Signalling map from SPIKE. Organism: Homo sapiens.
When extracellular growth factors, ligands or cytokines bind to cell-surface receptors, conformational changes occur in these receptors altering the intracellular signaling potential of these proteins. Some of these changes may lead to the activation of Ras. Ras is a master regulator of intracellular signaling cascades and it promotes the activation of MAPK (mitogen-activated protein kinase) cascades. MAPK cascades are triple kinase pathways that include a MKKK (MAPK kinase kinase), a MKK (MAPK kinase) and a terminal MAPK A well characterized MKKK is Raf-1, that binds directly to activated GTP-bound Ras. Raf-1 binding to Ras results in post-translational modifications of Raf-1, ultimately leading to full kinase activation. Once fully activated, Raf-1 phosphorylates and activates MKK1 or MKK2 that posphorylates ERK (ERK = extracellular signal regulated kinase). The other two major MAPK cascades (besides the Raf–MKK–ERK mentioned above), are those of the Rac-MEKK-JNK (JNK = c-Jun N-terminal kinase) and Rac-MEKK-p38 MAPK Additional Important stimuli that can activate JNK and p38 MAPK cascades are cell ‘stress’ due to the accumulation of ROS (reactive oxygen species), hyperosmolarity, genotoxicity or dysfunction of the endoplasmic reticulum. Binding of apoptosis-triggering ligands like FASLG and TNF might also activated the MAPK cascade through different MKKKs. Fully activated ERK, JNK and p38 MAPK has a variety of substrates at the plasma membrane, in the cytosol and in the nucleus that regulate important aspects of cell physiology. | ||| | | | |
Genes (137): ACVR1, ACVR1B, ACVR1C, AKT1, AKT2, AKT3, ARAF, ATF2, BDNF, BRAF, CDC42, CHUK, DAXX, DDIT3, DUSP1, EGF, EGFR, EIF4EBP1, ELK1, ELK4, FAS, FASLG, FGF1, FGF10, FGF2, FGF20, FGF3, FGF4, FGF5, FGF6, FGFR1, FGFR2, FGFR3, FGFR4, GRB2, GSK3B, HIF1A, IKBKB, IL1A, IL1R1, IRAK1, IRAK2, IRAK3, IRAK4, JUN, JUNB, JUND, MADD, MAP2K1, MAP2K2, MAP2K3, MAP2K4, MAP2K5, MAP2K6, MAP2K7, MAP3K1, MAP3K10, MAP3K11, MAP3K12, MAP3K2, MAP3K3, MAP3K4, MAP3K5, MAP3K7, MAP3K9, MAPK1, MAPK10, MAPK11, MAPK12, MAPK13, MAPK14, MAPK3, MAPK4, MAPK6, MAPK7, MAPK8, MAPK8IP1, MAPK8IP2, MAPK9, MTOR, MYC, NFKBIA, NGF, NR4A1, NTF3, NTF4, NTRK1, NTRK2, NTRK3, PAK1, PAK2, PAK3, PAK4, PAK5, PAK6, PDGFA, PDGFB, PDGFC, PDGFD, PDPK1, PPM1D, PTEN, RAC1, RAC2, RAC3, RAF1, RHOA, RHOB, RHOC, RHOD, RHOF, RHOG, RHOJ, RHOQ, RHOT2, RHOU, RHOV, RND1, RND2, RND3, SOS1, STAT3, TAB1, TAB2, TARBP2, TGFB1, TGFB2, TGFB3, TGFBR1, TGFBR2, TGFBR3, TNF, TNFRSF1A, TP53, TRADD, TRAF2, TRAF6

DUSP1 inhibits (-) MAPK6 by dephosphorylation [PMID 16081065]
DUSP1 inhibits (-) MAPK4 by dephosphorylation [PMID 16081065]
DUSP1 inhibits (-) MAPK3 by dephosphorylation [PMID 16081065]
DUSP1 inhibits (-) MAPK1 by dephosphorylation [PMID 16081065]
DUSP1 inhibits (-) MAPK7 by dephosphorylation [PMID 16081065]
DUSP1 inhibits (-) MAPK14 by dephosphorylation [PMID 12356755]
DUSP1 inhibits (-) MAPK13 by dephosphorylation [PMID 12356755]
DUSP1 inhibits (-) MAPK12 by dephosphorylation [PMID 12356755]
DUSP1 inhibits (-) MAPK11 by dephosphorylation [PMID 12356755]
CDC42 activates (+) PAK3 by physical interaction [PMID 9705280]
CDC42 activates (+) PAK6 by physical interaction [PMID 9705280]
CDC42 activates (+) PAK2 by physical interaction [PMID 9705280]
CDC42 activates (+) PAK1 by physical interaction [PMID 9705280]
CDC42 activates (+) PAK4 by physical interaction [PMID 9705280]
CDC42 activates (+) PAK5 by physical interaction [PMID 9705280]
RAC1 activates (+) PAK3 by physical interaction [PMID 9705280]
RAC1 activates (+) PAK6 by physical interaction [PMID 9705280]
RAC1 activates (+) PAK2 by physical interaction [PMID 9705280]
RAC1 activates (+) PAK1 by physical interaction [PMID 9705280]
RAC1 activates (+) PAK4 by physical interaction [PMID 9705280]
RAC1 activates (+) PAK5 by physical interaction [PMID 9705280]
RAC2 activates (+) PAK3 by physical interaction [PMID 9705280]
RAC2 activates (+) PAK6 by physical interaction [PMID 9705280]
RAC2 activates (+) PAK2 by physical interaction [PMID 9705280]
RAC2 activates (+) PAK1 by physical interaction [PMID 9705280]
RAC2 activates (+) PAK4 by physical interaction [PMID 9705280]
RAC2 activates (+) PAK5 by physical interaction [PMID 9705280]
RAC3 activates (+) PAK3 by physical interaction [PMID 9705280]
RAC3 activates (+) PAK6 by physical interaction [PMID 9705280]
RAC3 activates (+) PAK2 by physical interaction [PMID 9705280]
RAC3 activates (+) PAK1 by physical interaction [PMID 9705280]
RAC3 activates (+) PAK4 by physical interaction [PMID 9705280]
RAC3 activates (+) PAK5 by physical interaction [PMID 9705280]
RHOA activates (+) PAK3 by physical interaction [PMID 9705280]
RHOA activates (+) PAK6 by physical interaction [PMID 9705280]
RHOA activates (+) PAK2 by physical interaction [PMID 9705280]
RHOA activates (+) PAK1 by physical interaction [PMID 9705280]
RHOA activates (+) PAK4 by physical interaction [PMID 9705280]
RHOA activates (+) PAK5 by physical interaction [PMID 9705280]
RHOB activates (+) PAK3 by physical interaction [PMID 9705280]
RHOB activates (+) PAK6 by physical interaction [PMID 9705280]
RHOB activates (+) PAK2 by physical interaction [PMID 9705280]
RHOB activates (+) PAK1 by physical interaction [PMID 9705280]
RHOB activates (+) PAK4 by physical interaction [PMID 9705280]
RHOB activates (+) PAK5 by physical interaction [PMID 9705280]
RHOC activates (+) PAK3 by physical interaction [PMID 9705280]
RHOC activates (+) PAK6 by physical interaction [PMID 9705280]
RHOC activates (+) PAK2 by physical interaction [PMID 9705280]
RHOC activates (+) PAK1 by physical interaction [PMID 9705280]
RHOC activates (+) PAK4 by physical interaction [PMID 9705280]
RHOC activates (+) PAK5 by physical interaction [PMID 9705280]
RHOD activates (+) PAK3 by physical interaction [PMID 9705280]
RHOD activates (+) PAK6 by physical interaction [PMID 9705280]
RHOD activates (+) PAK2 by physical interaction [PMID 9705280]
RHOD activates (+) PAK1 by physical interaction [PMID 9705280]
RHOD activates (+) PAK4 by physical interaction [PMID 9705280]
RHOD activates (+) PAK5 by physical interaction [PMID 9705280]
RHOF activates (+) PAK3 by physical interaction [PMID 9705280]
RHOF activates (+) PAK6 by physical interaction [PMID 9705280]
RHOF activates (+) PAK2 by physical interaction [PMID 9705280]
RHOF activates (+) PAK1 by physical interaction [PMID 9705280]
RHOF activates (+) PAK4 by physical interaction [PMID 9705280]
RHOF activates (+) PAK5 by physical interaction [PMID 9705280]
RHOG activates (+) PAK3 by physical interaction [PMID 9705280]
RHOG activates (+) PAK6 by physical interaction [PMID 9705280]
RHOG activates (+) PAK2 by physical interaction [PMID 9705280]
RHOG activates (+) PAK1 by physical interaction [PMID 9705280]
RHOG activates (+) PAK4 by physical interaction [PMID 9705280]
RHOG activates (+) PAK5 by physical interaction [PMID 9705280]
RHOJ activates (+) PAK3 by physical interaction [PMID 9705280]
RHOJ activates (+) PAK6 by physical interaction [PMID 9705280]
RHOJ activates (+) PAK2 by physical interaction [PMID 9705280]
RHOJ activates (+) PAK1 by physical interaction [PMID 9705280]
RHOJ activates (+) PAK4 by physical interaction [PMID 9705280]
RHOJ activates (+) PAK5 by physical interaction [PMID 9705280]
RHOQ activates (+) PAK3 by physical interaction [PMID 9705280]
RHOQ activates (+) PAK6 by physical interaction [PMID 9705280]
RHOQ activates (+) PAK2 by physical interaction [PMID 9705280]
RHOQ activates (+) PAK1 by physical interaction [PMID 9705280]
RHOQ activates (+) PAK4 by physical interaction [PMID 9705280]
RHOQ activates (+) PAK5 by physical interaction [PMID 9705280]
RHOT2 activates (+) PAK3 by physical interaction [PMID 9705280]
RHOT2 activates (+) PAK6 by physical interaction [PMID 9705280]
RHOT2 activates (+) PAK2 by physical interaction [PMID 9705280]
RHOT2 activates (+) PAK1 by physical interaction [PMID 9705280]
RHOT2 activates (+) PAK4 by physical interaction [PMID 9705280]
RHOT2 activates (+) PAK5 by physical interaction [PMID 9705280]
RHOU activates (+) PAK3 by physical interaction [PMID 9705280]
RHOU activates (+) PAK6 by physical interaction [PMID 9705280]
RHOU activates (+) PAK2 by physical interaction [PMID 9705280]
RHOU activates (+) PAK1 by physical interaction [PMID 9705280]
RHOU activates (+) PAK4 by physical interaction [PMID 9705280]
RHOU activates (+) PAK5 by physical interaction [PMID 9705280]
RHOV activates (+) PAK3 by physical interaction [PMID 9705280]
RHOV activates (+) PAK6 by physical interaction [PMID 9705280]
RHOV activates (+) PAK2 by physical interaction [PMID 9705280]
RHOV activates (+) PAK1 by physical interaction [PMID 9705280]
RHOV activates (+) PAK4 by physical interaction [PMID 9705280]
RHOV activates (+) PAK5 by physical interaction [PMID 9705280]
RND1 activates (+) PAK3 by physical interaction [PMID 9705280]
RND1 activates (+) PAK6 by physical interaction [PMID 9705280]
RND1 activates (+) PAK2 by physical interaction [PMID 9705280]
RND1 activates (+) PAK1 by physical interaction [PMID 9705280]
RND1 activates (+) PAK4 by physical interaction [PMID 9705280]
RND1 activates (+) PAK5 by physical interaction [PMID 9705280]
RND2 activates (+) PAK3 by physical interaction [PMID 9705280]
RND2 activates (+) PAK6 by physical interaction [PMID 9705280]
RND2 activates (+) PAK2 by physical interaction [PMID 9705280]
RND2 activates (+) PAK1 by physical interaction [PMID 9705280]
RND2 activates (+) PAK4 by physical interaction [PMID 9705280]
RND2 activates (+) PAK5 by physical interaction [PMID 9705280]
RND3 activates (+) PAK3 by physical interaction [PMID 9705280]
RND3 activates (+) PAK6 by physical interaction [PMID 9705280]
RND3 activates (+) PAK2 by physical interaction [PMID 9705280]
RND3 activates (+) PAK1 by physical interaction [PMID 9705280]
RND3 activates (+) PAK4 by physical interaction [PMID 9705280]
RND3 activates (+) PAK5 by physical interaction [PMID 9705280]
PAK3 activates (+) MAP2K1 by phosphorylation [PMID 12876277]
PAK3 activates (+) MAP2K6 by phosphorylation [PMID 15968404]
PAK3 activates (+) MAP2K3 by phosphorylation [PMID 15968404]
PAK6 activates (+) MAP2K1 by phosphorylation [PMID 12876277]
PAK6 activates (+) MAP2K6 by phosphorylation [PMID 15968404]
PAK6 activates (+) MAP2K3 by phosphorylation [PMID 15968404]
PAK2 activates (+) MAP2K1 by phosphorylation [PMID 12876277]
PAK2 activates (+) MAP2K6 by phosphorylation [PMID 15968404]
PAK2 activates (+) MAP2K3 by phosphorylation [PMID 15968404]
PAK1 activates (+) MAP2K1 by phosphorylation [PMID 12876277]
PAK1 activates (+) MAP2K6 by phosphorylation [PMID 15968404]
PAK1 activates (+) MAP2K3 by phosphorylation [PMID 15968404]
PAK4 activates (+) MAP2K1 by phosphorylation [PMID 12876277]
PAK4 activates (+) MAP2K6 by phosphorylation [PMID 15968404]
PAK4 activates (+) MAP2K3 by phosphorylation [PMID 15968404]
PAK5 activates (+) MAP2K1 by phosphorylation [PMID 12876277]
PAK5 activates (+) MAP2K6 by phosphorylation [PMID 15968404]
PAK5 activates (+) MAP2K3 by phosphorylation [PMID 15968404]
TGFB1 activates (+) TGFBR2 by physical interaction [PMID 20704570]
TGFB1 activates (+) ACVR1C by physical interaction [PMID 20704570]
TGFB1 activates (+) ACVR1 by physical interaction [PMID 20704570]
TGFB1 activates (+) TGFBR3 by physical interaction [PMID 20704570]
TGFB1 activates (+) TGFBR1 by physical interaction [PMID 20704570]
TGFB1 activates (+) ACVR1B by physical interaction [PMID 20704570]
TGFB2 activates (+) TGFBR2 by physical interaction [PMID 20704570]
TGFB2 activates (+) ACVR1C by physical interaction [PMID 20704570]
TGFB2 activates (+) ACVR1 by physical interaction [PMID 20704570]
TGFB2 activates (+) TGFBR3 by physical interaction [PMID 20704570]
TGFB2 activates (+) TGFBR1 by physical interaction [PMID 20704570]
TGFB2 activates (+) ACVR1B by physical interaction [PMID 20704570]
TGFB3 activates (+) TGFBR2 by physical interaction [PMID 20704570]
TGFB3 activates (+) ACVR1C by physical interaction [PMID 20704570]
TGFB3 activates (+) ACVR1 by physical interaction [PMID 20704570]
TGFB3 activates (+) TGFBR3 by physical interaction [PMID 20704570]
TGFB3 activates (+) TGFBR1 by physical interaction [PMID 20704570]
TGFB3 activates (+) ACVR1B by physical interaction [PMID 20704570]
TGFBR2 activates (+) DAXX by physical interaction [PMID 11483955]
ACVR1C activates (+) DAXX by physical interaction [PMID 11483955]
ACVR1 activates (+) DAXX by physical interaction [PMID 11483955]
TGFBR3 activates (+) DAXX by physical interaction [PMID 11483955]
TGFBR1 activates (+) DAXX by physical interaction [PMID 11483955]
ACVR1B activates (+) DAXX by physical interaction [PMID 11483955]
FGF1 activates (+) FGFR3 by physical interaction [PMID 15613447]
FGF1 activates (+) FGFR2 by physical interaction [PMID 15613447]
FGF1 activates (+) FGFR4 by physical interaction [PMID 15613447]
FGF1 activates (+) FGFR1 by physical interaction [PMID 15613447]
FGF10 activates (+) FGFR3 by physical interaction [PMID 15613447]
FGF10 activates (+) FGFR2 by physical interaction [PMID 15613447]
FGF10 activates (+) FGFR4 by physical interaction [PMID 15613447]
FGF10 activates (+) FGFR1 by physical interaction [PMID 15613447]
FGF2 activates (+) FGFR3 by physical interaction [PMID 15613447]
FGF2 activates (+) FGFR2 by physical interaction [PMID 15613447]
FGF2 activates (+) FGFR4 by physical interaction [PMID 15613447]
FGF2 activates (+) FGFR1 by physical interaction [PMID 15613447]
FGF20 activates (+) FGFR3 by physical interaction [PMID 15613447]
FGF20 activates (+) FGFR2 by physical interaction [PMID 15613447]
FGF20 activates (+) FGFR4 by physical interaction [PMID 15613447]
FGF20 activates (+) FGFR1 by physical interaction [PMID 15613447]
FGF3 activates (+) FGFR3 by physical interaction [PMID 15613447]
FGF3 activates (+) FGFR2 by physical interaction [PMID 15613447]
FGF3 activates (+) FGFR4 by physical interaction [PMID 15613447]
FGF3 activates (+) FGFR1 by physical interaction [PMID 15613447]
FGF4 activates (+) FGFR3 by physical interaction [PMID 15613447]
FGF4 activates (+) FGFR2 by physical interaction [PMID 15613447]
FGF4 activates (+) FGFR4 by physical interaction [PMID 15613447]
FGF4 activates (+) FGFR1 by physical interaction [PMID 15613447]
FGF5 activates (+) FGFR3 by physical interaction [PMID 15613447]
FGF5 activates (+) FGFR2 by physical interaction [PMID 15613447]
FGF5 activates (+) FGFR4 by physical interaction [PMID 15613447]
FGF5 activates (+) FGFR1 by physical interaction [PMID 15613447]
FGF6 activates (+) FGFR3 by physical interaction [PMID 15613447]
FGF6 activates (+) FGFR2 by physical interaction [PMID 15613447]
FGF6 activates (+) FGFR4 by physical interaction [PMID 15613447]
FGF6 activates (+) FGFR1 by physical interaction [PMID 15613447]
FGFR3 activates (+) GRB2 by physical interaction [PMID 16339969]
FGFR2 activates (+) GRB2 by physical interaction [PMID 16339969]
FGFR4 activates (+) GRB2 by physical interaction [PMID 16339969]
FGFR1 activates (+) GRB2 by physical interaction [PMID 16339969]
MAP3K10 activates (+) MAP2K4 by phosphorylation [PMID 11416147]
MAP3K10 activates (+) MAP2K7 by phosphorylation [PMID 11416147]
MAP3K10 activates (+) MAP2K6 by phosphorylation [PMID 9639556]
MAP3K10 activates (+) MAP2K3 by phosphorylation [PMID 9639556]
MAP3K11 activates (+) MAP2K4 by phosphorylation [PMID 11416147]
MAP3K11 activates (+) MAP2K7 by phosphorylation [PMID 11416147]
MAP3K11 activates (+) MAP2K6 by phosphorylation [PMID 9639556]
MAP3K11 activates (+) MAP2K3 by phosphorylation [PMID 9639556]
MAP3K12 activates (+) MAP2K4 by phosphorylation [PMID 11416147]
MAP3K12 activates (+) MAP2K7 by phosphorylation [PMID 11416147]
MAP3K12 activates (+) MAP2K6 by phosphorylation [PMID 9639556]
MAP3K12 activates (+) MAP2K3 by phosphorylation [PMID 9639556]
MAP3K2 activates (+) CHUK by phosphorylation [PMID 10085062]
MAP3K2 activates (+) MAP2K5 by phosphorylation [PMID 11073940]
MAP3K2 activates (+) MAP2K4 by phosphorylation [PMID 14734742]
MAP3K2 activates (+) MAP2K7 by phosphorylation [PMID 14734742]
CHUK inhibits (-) NFKBIA by phosphorylation [PMID 9244310]
MAP3K9 activates (+) MAP2K4 by phosphorylation [PMID 11416147]
MAP3K9 activates (+) MAP2K7 by phosphorylation [PMID 11416147]
MAP3K9 activates (+) MAP2K6 by phosphorylation [PMID 9639556]
MAP3K9 activates (+) MAP2K3 by phosphorylation [PMID 9639556]
PPM1D inhibits (-) MAPK14 by dephosphorylation [PMID 20093361]
PPM1D inhibits (-) MAPK13 by dephosphorylation [PMID 20093361]
PPM1D inhibits (-) MAPK12 by dephosphorylation [PMID 20093361]
PPM1D inhibits (-) MAPK11 by dephosphorylation [PMID 20093361]
 activates (+)  [PMID 19718661]
 activates (+)  [PMID 15746962]
 activates (+) RAF1 by phosphorylation [PMID 12947395]
 activates (+) BRAF by phosphorylation [PMID 12947395]
 activates (+) ARAF by phosphorylation [PMID 12947395]
BDNF activates (+) NTRK3 by physical interaction [PMID 15654083]
BDNF activates (+) NTRK1 by physical interaction [PMID 15654083]
BDNF activates (+) NTRK2 by physical interaction [PMID 15654083]
MAPK8IP1 regulates (effect not stated) MAPK10 by physical interaction [PMID 11369511]
MAPK8IP1 regulates (effect not stated) MAPK9 by physical interaction [PMID 11369511]
MAPK8IP1 regulates (effect not stated) MAPK8 by physical interaction [PMID 11369511]
MAPK8IP2 regulates (effect not stated) MAPK10 by physical interaction [PMID 11369511]
MAPK8IP2 regulates (effect not stated) MAPK9 by physical interaction [PMID 11369511]
MAPK8IP2 regulates (effect not stated) MAPK8 by physical interaction [PMID 11369511]
NGF activates (+) NTRK3 by physical interaction [PMID 15654083]
NGF activates (+) NTRK1 by physical interaction. Extracted automatically from Kegg XML filespath:hsa04210 [PMID 15654083]
NGF activates (+) NTRK2 by physical interaction [PMID 15654083]
NTF3 activates (+) NTRK3 by physical interaction [PMID 15654083]
NTF3 activates (+) NTRK1 by physical interaction [PMID 15654083]
NTF3 activates (+) NTRK2 by physical interaction [PMID 15654083]
NTF4 activates (+) NTRK3 by physical interaction [PMID 15654083]
NTF4 activates (+) NTRK1 by physical interaction [PMID 15654083]
NTF4 activates (+) NTRK2 by physical interaction [PMID 15654083]
NTRK3 activates (+) GRB2 by phosphorylation [PMID 14988025]
NTRK1 activates (+) GRB2 by phosphorylation [PMID 14988025]
NTRK2 activates (+) GRB2 by phosphorylation [PMID 14988025]
MAP3K4 activates (+) MAP2K4 by phosphorylation [PMID 15866172]
MAP3K4 activates (+) MAP2K6 by phosphorylation [PMID 15866172]
EGF activates (+) EGFR by physical interaction [PMID 20458382]
EGFR activates (+) GRB2 by physical interaction [PMID 11726515, 16317285]
FASLG activates (+) FAS by physical interaction [PMID 9126929, 9228058]
FAS activates (+) DAXX by physical interaction [PMID 9743501]
DAXX activates (+) MAP3K5 by physical interaction [PMID 9743501]
GSK3B activates (+) MAP3K1 by physical interaction [PMID 12584189]
IKBKB inhibits (-) NFKBIA by phosphorylation [PMID 9346485]
NFKBIA inhibits (-) Nuclear factor kappa-B by physical interaction [PMID 21135870]
IL1A activates (+) IL1R1 by physical interaction [PMID 19479203]
IL1R1 activates (+) IRAK4 by physical interaction [PMID 14579250]
IL1R1 activates (+) IRAK3 by physical interaction [PMID 14579250]
IL1R1 activates (+) IRAK1 by physical interaction [PMID 14579250]
IL1R1 activates (+) IRAK2 by physical interaction [PMID 14579250]
IRAK4 activates (+) TRAF6 by phosphorylation [PMID 14579250]
IRAK3 activates (+) TRAF6 by phosphorylation [PMID 14579250]
IRAK1 activates (+) TRAF6 by phosphorylation [PMID 14579250]
IRAK2 activates (+) TRAF6 by phosphorylation [PMID 14579250]
TRAF6 activates (+) TAB2 by physical interaction [PMID 16251197]
TAB2 activates (+) MAP3K7 by physical interaction [PMID 16251197, 20932475]
MAP3K3 activates (+) MAP2K5 by phosphorylation [PMID 10593883, 11073940]
PDGFA activates (+) platelet-derived growth factor receptor by physical interaction [PMID 19931527, 21357737]
PDGFB activates (+) platelet-derived growth factor receptor by physical interaction [PMID 19931527, 21357737]
PDGFC activates (+) platelet-derived growth factor receptor by physical interaction [PMID 19931527, 21357737]
PDGFD activates (+) platelet-derived growth factor receptor by physical interaction [PMID 19931527, 21357737]
platelet-derived growth factor receptor activates (+) GRB2 by physical interaction [PMID 11394873]
GRB2 activates (+) SOS1. Extracted automatically from Kegg XML filespath:hsa04510 [PMID 15746962]
PTEN inhibits (-) Class I phosphoinositide-3-kinase by physical interaction [PMID 16540633]
Phosphatidylinositol-4,5-bisphosphate activates (+) Phosphatidylinositol-3,4,5-trisphosphate [PMID 1851250, 2549071]
Phosphatidylinositol-3,4,5-trisphosphate activates (+) PDPK1 [PMID 12947395]
PDPK1 activates (+) AKT3 by phosphorylation [PMID 15746962, 17053865]
PDPK1 activates (+) AKT2 by phosphorylation [PMID 15746962, 17053865]
PDPK1 activates (+) AKT1 by phosphorylation [PMID 15746962, 17053865]
AKT3 inhibits (-) RAF1 by phosphorylation [PMID 16123588]
AKT3 inhibits (-) BRAF by phosphorylation [PMID 16123588]
AKT3 inhibits (-) ARAF by phosphorylation [PMID 16123588]
AKT3 inhibits (-) Tuberous sclerosis complex1-2 complex by phosphorylation [PMID 12172553]
AKT3 inhibits (-) MAP3K1 by phosphorylation [PMID 12242663]
AKT2 inhibits (-) RAF1 by phosphorylation [PMID 16123588]
AKT2 inhibits (-) BRAF by phosphorylation [PMID 16123588]
AKT2 inhibits (-) ARAF by phosphorylation [PMID 16123588]
AKT2 inhibits (-) Tuberous sclerosis complex1-2 complex by phosphorylation [PMID 12172553]
AKT2 inhibits (-) MAP3K1 by phosphorylation [PMID 12242663]
AKT1 inhibits (-) RAF1 by phosphorylation [PMID 16123588]
AKT1 inhibits (-) BRAF by phosphorylation [PMID 16123588]
AKT1 inhibits (-) ARAF by phosphorylation [PMID 16123588]
AKT1 inhibits (-) Tuberous sclerosis complex1-2 complex by phosphorylation [PMID 12172553]
AKT1 inhibits (-) MAP3K1 by phosphorylation [PMID 12242663]
AKT1 inhibits (-) NR4A1 by phosphorylation [PMID 11274386]
RAF1 activates (+) MAP2K2 by phosphorylation [PMID 1322500, 8131746, 8248196]
RAF1 activates (+) MAP2K1 by phosphorylation [PMID 1322500, 8131746, 8248196]
BRAF activates (+) MAP2K2 by phosphorylation [PMID 1322500, 8131746, 8248196]
BRAF activates (+) MAP2K1 by phosphorylation [PMID 1322500, 8131746, 8248196]
ARAF activates (+) MAP2K2 by phosphorylation [PMID 1322500, 8131746, 8248196]
ARAF activates (+) MAP2K1 by phosphorylation [PMID 1322500, 8131746, 8248196]
MAP2K2 activates (+) MAPK6 by phosphorylation [PMID 1381507, 1849075, 17053865]
MAP2K2 activates (+) MAPK4 by phosphorylation [PMID 1381507, 1849075, 17053865]
MAP2K2 activates (+) MAPK3 by phosphorylation [PMID 1381507, 1849075, 17053865]
MAP2K2 activates (+) MAPK1 by phosphorylation [PMID 1381507, 1849075, 17053865]
MAP2K2 activates (+) MAPK7 by phosphorylation [PMID 1381507, 1849075, 17053865]
MAP2K1 activates (+) MAPK6 by phosphorylation [PMID 1381507, 1849075, 17053865]
MAP2K1 activates (+) MAPK4 by phosphorylation [PMID 1381507, 1849075, 17053865]
MAP2K1 activates (+) MAPK3 by phosphorylation [PMID 1381507, 1849075, 17053865]
MAP2K1 activates (+) MAPK1 by phosphorylation [PMID 1381507, 1849075, 17053865]
MAP2K1 activates (+) MAPK7 by phosphorylation [PMID 1381507, 1849075, 17053865]
MAPK6 activates (+) TARBP2 by phosphorylation [PMID 19804757]
MAPK6 activates (+) MYC by phosphorylation [PMID 18463697]
MAPK6 activates (+) HIF1A by phosphorylation [PMID 12447987]
MAPK6 activates (+) TP53 by phosphorylation [PMID 10781582]
MAPK4 activates (+) TARBP2 by phosphorylation [PMID 19804757]
MAPK4 activates (+) MYC by phosphorylation [PMID 18463697]
MAPK4 activates (+) HIF1A by phosphorylation [PMID 12447987]
MAPK4 activates (+) TP53 by phosphorylation [PMID 10781582]
MAPK3 activates (+) TARBP2 by phosphorylation [PMID 19804757]
MAPK3 activates (+) MYC by phosphorylation [PMID 18463697]
MAPK3 activates (+) HIF1A by phosphorylation [PMID 12447987]
MAPK3 activates (+) TP53 by phosphorylation [PMID 10781582]
MAPK1 activates (+) TARBP2 by phosphorylation [PMID 19804757]
MAPK1 activates (+) MYC by phosphorylation [PMID 18463697]
MAPK1 activates (+) HIF1A by phosphorylation [PMID 12447987]
MAPK1 inhibits (-) NR4A1 by phosphorylation [PMID 11883936]
MAPK1 activates (+) TP53 by phosphorylation [PMID 10781582]
Tuberous sclerosis complex1-2 complex inhibits (-) MTOR [PMID 12172553]
MTOR inhibits (-) EIF4EBP1 by phosphorylation [PMID 16288292]
MAP3K1 activates (+) MAP2K4 by phosphorylation [PMID 12947395]
MAP3K1 activates (+) MAP2K7 by phosphorylation [PMID 12947395]
STAT3 activates (+) MAP2K5 by transcription regulation [PMID 15378007]
MAP2K5 activates (+) MAPK7 by phosphorylation [PMID 12628002]
MAPK7 activates (+) TARBP2 by phosphorylation [PMID 19804757]
MAPK7 activates (+) MYC by phosphorylation [PMID 18463697]
MAPK7 activates (+) HIF1A by phosphorylation [PMID 12447987]
MAPK7 activates (+) NR4A1 by phosphorylation [PMID 18429814]
MAPK7 activates (+) ELK4 by phosphorylation [PMID 10473620]
MAPK7 activates (+) TP53 by phosphorylation [PMID 10781582]
TAB1 activates (+) MAP3K7 by physical interaction [PMID 16289117]
MAP3K7 activates (+) MAP2K6 by phosphorylation [PMID 14764989]
MAP3K7 activates (+) MAP2K3 by phosphorylation [PMID 14764989]
TNF activates (+) TNFRSF1A by physical interaction [PMID 2158863, 10634209, 19442713]
TNFRSF1A activates (+) TRADD by physical interaction [PMID 7758105, 8565075]
TRADD activates (+) TRAF2 by physical interaction [PMID 8565075, 8702708, 10892748]
TRAF2 activates (+) MAP3K5 by physical interaction [PMID 10523862, 10688666, 17724081]
MAP3K5 activates (+) MAP2K4 by phosphorylation [PMID 12215209]
MAP3K5 activates (+) MAP2K7 by phosphorylation [PMID 12215209]
MAP3K5 activates (+) MAP2K6 by phosphorylation [PMID 12215209]
MAP3K5 activates (+) MAP2K3 by phosphorylation [PMID 12215209]
MAP2K4 activates (+) MAPK10 by phosphorylation [PMID 11369511]
MAP2K4 activates (+) MAPK9 by phosphorylation [PMID 11369511]
MAP2K4 activates (+) MAPK8 by phosphorylation [PMID 11369511]
MAP2K4 activates (+) MAPK14 by phosphorylation [PMID 7716521]
MAP2K4 activates (+) MAPK13 by phosphorylation [PMID 7716521]
MAP2K4 activates (+) MAPK12 by phosphorylation [PMID 7716521]
MAP2K4 activates (+) MAPK11 by phosphorylation [PMID 7716521]
MAP2K7 activates (+) MAPK10 by phosphorylation [PMID 11369511]
MAP2K7 activates (+) MAPK9 by phosphorylation [PMID 11369511]
MAP2K7 activates (+) MAPK8 by phosphorylation [PMID 11369511]
MAPK10 activates (+) JUN by phosphorylation [PMID 11369511]
MAPK10 activates (+) MADD by phosphorylation [PMID 11369511]
MAPK10 activates (+) ELK1 by phosphorylation [PMID 11369511]
MAPK10 activates (+) ATF2 by phosphorylation [PMID 11369511]
MAPK10 activates (+) TP53 by phosphorylation [PMID 11283254]
MAPK9 activates (+) JUN by phosphorylation [PMID 11369511]
MAPK9 activates (+) MADD by phosphorylation [PMID 11369511]
MAPK9 activates (+) ELK1 by phosphorylation [PMID 11369511]
MAPK9 activates (+) ATF2 by phosphorylation [PMID 11369511]
MAPK9 activates (+) TP53 by phosphorylation [PMID 11283254]
MAPK8 activates (+) JUN by phosphorylation. JNK (c-Jun N-terminal Kinase) phosphorylates several transcription factors including c-Jun after translocation to the nucleus.Generated from reactome catalysis protein_kinase_activity_of_JNK_P__cytosol_ and reaction Phosphorylation of c-Jun by Phospho-JNK [PMID 11369511]
MAPK8 activates (+) MADD by phosphorylation [PMID 11369511]
MAPK8 activates (+) ELK4 by phosphorylation [PMID 9020136]
MAPK8 activates (+) ELK1 by phosphorylation [PMID 11369511]
MAPK8 activates (+) ATF2 by phosphorylation [PMID 11369511]
MAPK8 activates (+) TP53 by phosphorylation [PMID 11283254]
MAP2K6 activates (+) MAPK14 by phosphorylation [PMID 11971971]
MAP2K6 activates (+) MAPK13 by phosphorylation [PMID 11971971]
MAP2K6 activates (+) MAPK12 by phosphorylation [PMID 11971971]
MAP2K6 activates (+) MAPK11 by phosphorylation [PMID 11971971]
MAP2K3 activates (+) MAPK14 by phosphorylation [PMID 15778394]
MAP2K3 activates (+) MAPK13 by phosphorylation [PMID 15778394]
MAP2K3 activates (+) MAPK12 by phosphorylation [PMID 15778394]
MAP2K3 activates (+) MAPK11 by phosphorylation [PMID 15778394]
MAPK14 activates (+) ELK1 by phosphorylation [PMID 14693367]
MAPK14 activates (+) DDIT3 by phosphorylation [PMID 11369511]
MAPK14 activates (+) EIF4EBP1 by phosphorylation [PMID 11369511]
MAPK14 activates (+) ATF2 by phosphorylation [PMID 11369511]
MAPK14 activates (+) TP53 by phosphorylation [PMID 10781582]
MAPK13 activates (+) ELK1 by phosphorylation [PMID 14693367]
MAPK13 activates (+) DDIT3 by phosphorylation [PMID 11369511]
MAPK13 activates (+) EIF4EBP1 by phosphorylation [PMID 11369511]
MAPK13 activates (+) ATF2 by phosphorylation [PMID 11369511]
MAPK13 activates (+) TP53 by phosphorylation [PMID 10781582]
MAPK12 activates (+) ELK1 by phosphorylation [PMID 14693367]
MAPK12 activates (+) DDIT3 by phosphorylation [PMID 11369511]
MAPK12 activates (+) EIF4EBP1 by phosphorylation [PMID 11369511]
MAPK12 activates (+) ATF2 by phosphorylation [PMID 11369511]
MAPK12 activates (+) TP53 by phosphorylation [PMID 10781582]
MAPK11 activates (+) ELK1 by phosphorylation [PMID 14693367]
MAPK11 activates (+) DDIT3 by phosphorylation [PMID 11369511]
MAPK11 activates (+) EIF4EBP1 by phosphorylation [PMID 11369511]
MAPK11 activates (+) ATF2 by phosphorylation [PMID 11369511]
MAPK11 activates (+) TP53 by phosphorylation [PMID 10781582]
AP-1 Subtype II: cJun:ATF2 consists of JUN